Ortholog: chondroitin polymerizing factor
KEGG ortholog K00747
Symbol: CHPF
EC: 2.4.1.175, 2.4.1.226

Reactions catalysed:
- UDP-N-acetyl-D-galactosamine + D-Glucuronyl-N-acetyl-1,3-beta-D-galactosaminylproteoglycan <=> UDP + N-Acetyl-beta-D-galactosaminyl-1,4-beta-D-glucuronyl-N-acetyl-1,3-beta-D-galactosaminylproteoglycan (R04603)
- UDP-D-glucuronate + G00158 <=> UDP + G00159 (R05931)
- UDP-N-acetyl-D-galactosamine + G00159 <=> UDP + G00160 (R05932)
- UDP-D-glucuronate + G00160 <=> UDP + G00180 (R05933)
- UDP-N-acetyl-D-galactosamine + G00180 <=> UDP + G00161 (R05934)
- UDP-glucuronate + N-Acetyl-beta-D-galactosaminyl-(1->4)-beta-D-glucuronosylproteoglycan <=> UDP + beta-D-Glucuronosyl-(1->3)-N-acetyl-beta-D-galactosaminyl-(1->4)-beta-D-glucuronosylproteoglycan (R07336)

Pathways:
- Glycosaminoglycan biosynthesis - chondroitin sulfate / dermatan sulfate (map00532)
- Metabolic pathways (map01100)

Modules:
- Glycosaminoglycan biosynthesis, chondroitin sulfate backbone (M00058)

Functional classification:
- KEGG Orthology (KO) > Brite Hierarchies > Protein families: metabolism > Glycosyltransferases
- Enzymes > 2. Transferases > 2.4  Glycosyltransferases > 2.4.1  Hexosyltransferases > 2.4.1.175  glucuronosyl-N-acetylgalactosaminyl-proteoglycan 4-beta-N-acetylgalactosaminyltransferase
- Enzymes > 2. Transferases > 2.4  Glycosyltransferases > 2.4.1  Hexosyltransferases > 2.4.1.226  N-acetylgalactosaminyl-proteoglycan 3-beta-glucuronosyltransferase
- Glycosyltransferases > Glycan extension > O-Glycan
- Glycosyltransferase reactions [br08203.html] > N-Acetylgalactosaminyltransferase reactions
- Glycosyltransferase reactions [br08203.html] > Glucuronyltransferase reactions

Genes in model organisms:
- Homo sapiens (human): CHPF
- Mus musculus (house mouse): Chpf
- Drosophila melanogaster (fruit fly): Chpf
- Caenorhabditis elegans (nematode): mig-22
- Rattus norvegicus (rat): Chpf
- Danio rerio (zebrafish): chpfa, chpfb

Cross-references:
- GO: 0047238 0050510
- CAZy: GT7 GT31

References:
- Kitagawa H et al. Molecular cloning of a chondroitin polymerizing factor that cooperates with chondroitin synthase for chondroitin polymerization. J Biol Chem 278:23666-71 (2003) doi:10.1074/jbc.M302493200
